MNXR200883: reaction in the MetaNetX namespace

Reaction: 4 S-adenosyl-L-homocysteine (MNXM1102167) + (5S)-5-(2-methylpropyl)-3-[(2E,6R,8E,10E,12E)-6,8,10,12-tetramethyltetradeca-2,8,10,12-tetraenoyl]-2,5-dihydro-1H-pyrrol-2-one (MNXM1129098) + diphosphate (MNXM11) + 8 CO2 (MNXM13) + 9 NADP(+) (MNXM5) + 8 CoA (MNXM727276) + AMP (MNXM728294) + 7 H2O (WATER) = 8 malonyl-CoA (MNXM1106093) + L-leucine (MNXM1106761) + 4 S-adenosyl-L-methionine (MNXM1363767) + 12 H(+) (MNXM1) + ATP (MNXM3) + 9 NADPH (MNXM738702)
Mass and charge balanced.
Compounds:
- S-adenosyl-L-homocysteine (MNXM1102167; chebi:57856), C14H20N6O5S, charge 0, SMILES NC1=NC=NC2=C1N=CN2[C@@H]1O[C@H](CSCC[C@H]([NH3+])C(=O)[O-])[C@@H](O)[C@H]1O
- (5S)-5-(2-methylpropyl)-3-[(2E,6R,8E,10E,12E)-6,8,10,12-tetramethyltetradeca-2,8,10,12-tetraenoyl]-2,5-dihydro-1H-pyrrol-2-one (MNXM1129098; chebi:169930), C26H39NO2, charge 0, SMILES C/C=C(C)/C=C(C)/C=C(\C)C[C@H](C)CC/C=C/C(=O)C1=C[C@H](CC(C)C)NC1=O
- diphosphate (MNXM11; chebi:33019), HO7P2, charge -3, SMILES [H]OP(=O)([O-])OP(=O)([O-])[O-]
- CO2 (MNXM13; chebi:16526), CO2, charge 0, SMILES O=C=O
- NADP(+) (MNXM5; chebi:58349), C21H25N7O17P3, charge -3, SMILES NC(=O)C1=CC=C[N+]([C@@H]2O[C@H](COP(=O)([O-])OP(=O)([O-])OC[C@H]3O[C@@H](N4C=NC5=C4N=CN=C5N)[C@H](OP(=O)([O-])[O-])[C@@H]3O)[C@@H](O)[C@H]2O)=C1
- CoA (MNXM727276; chebi:57287), C21H32N7O16P3S, charge -4, SMILES CC(C)(COP(=O)([O-])OP(=O)([O-])OC[C@H]1O[C@@H](N2C=NC3=C2N=CN=C3N)[C@H](O)[C@@H]1OP(=O)([O-])[O-])[C@@H](O)C(=O)NCCC(=O)NCCS
- AMP (MNXM728294; chebi:456215), C10H12N5O7P, charge -2, SMILES NC1=NC=NC2=C1N=CN2[C@@H]1O[C@H](COP(=O)([O-])[O-])[C@@H](O)[C@H]1O
- H2O (WATER; mnx:WATER), H2O, charge 0, SMILES [H]O[H]
- malonyl-CoA (MNXM1106093; chebi:57384), C24H33N7O19P3S, charge -5, SMILES CC(C)(COP(=O)([O-])OP(=O)([O-])OC[C@H]1O[C@@H](N2C=NC3=C2N=CN=C3N)[C@H](O)[C@@H]1OP(=O)([O-])[O-])[C@@H](O)C(=O)NCCC(=O)NCCSC(=O)CC(=O)[O-]
- L-leucine (MNXM1106761; chebi:57427), C6H13NO2, charge 0, SMILES CC(C)C[C@H]([NH3+])C(=O)[O-]
- S-adenosyl-L-methionine (MNXM1363767; chebi:59789), C15H23N6O5S, charge 1, SMILES C[S+](CC[C@H]([NH3+])C(=O)[O-])C[C@H]1O[C@@H](N2C=NC3=C2N=CN=C3N)[C@H](O)[C@@H]1O
- H(+) (MNXM1; mnx:PROTON), H, charge 1, SMILES [H+]
- ATP (MNXM3; chebi:30616), C10H12N5O13P3, charge -4, SMILES NC1=NC=NC2=C1N=CN2[C@@H]1O[C@H](COP(=O)([O-])OP(=O)([O-])OP(=O)([O-])[O-])[C@@H](O)[C@H]1O
- NADPH (MNXM738702; chebi:57783), C21H26N7O17P3, charge -4, SMILES NC(=O)C1=CN([C@@H]2O[C@H](COP(=O)([O-])OP(=O)([O-])OC[C@H]3O[C@@H](N4C=NC5=C4N=CN=C5N)[C@H](OP(=O)([O-])[O-])[C@@H]3O)[C@@H](O)[C@H]2O)C=CC1

The same reaction in each source database:
- Rhea 67288: L-leucine + 8 malonyl-CoA + 4 S-adenosyl-L-methionine + 9 NADPH + ATP + 12 H(+) = (5S)-5-(2-methylpropyl)-3-[(2E,6R,8E,10E,12E)-6,8,10,12-tetramethyltetradeca-2,8,10,12-tetraenoyl]-2,5-dihydro-1H-pyrrol-2-one + AMP + 4 S-adenosyl-L-homocysteine + 8 CO2 + diphosphate + 9 NADP(+) + 8 CoA + 7 H2O
